pyruvate fermentation to (S)-acetoin (MetaCyc pathway; reactions matched in BKMS-react)

1. 2 pyruvate = 2-acetolactate + CO2
   enzyme: pyruvate decarboxylase (EC 4.1.1.1) [Arabidopsis thaliana PDC1, PDC2, PDC3, PDC4]; acetolactate synthase (EC 2.2.1.6) [Saccharomyces cerevisiae S288C ILV2; Escherichia coli K-12 ilvB, ilvG, ilvH, ilvI, ilvM, ilvN; Arabidopsis thaliana ALS; Bacillus subtilis subsp. subtilis str. 168 ilvB, ilvH, alsS]
   note: TPP-dependent enzymatic reaction (R00014+R03050); TPP-dependent enzymatic reaction (R00014+R04672); natural substrates
   ids: KEGG R00006,R00226; MetaCyc ACETOLACTSYN-RXN; SABIO-RK 6473,749; BRENDA BR37100,BS386675
2. (S)-acetoin + NAD+ = diacetyl + NADH + H+
   enzyme: diacetyl reductase [(S)-acetoin forming] (EC 1.1.1.304); (R,R)-butanediol dehydrogenase (EC 1.1.1.4) [Homo sapiens SORD; Saccharomyces cerevisiae S288C BDH1; Bacillus subtilis subsp. subtilis str. 168 bdhA]; (S,S)-butanediol dehydrogenase (EC 1.1.1.76); meso-2,3-butandiol dehydrogenase (EC 1.1.1.B20)
   note: natural substrates
   ids: KEGG R09078; MetaCyc RXN-11032; BRENDA BR49223
3. (S)-2-Acetolactate + Acceptor <=> Diacetyl + CO2 + Reduced acceptor
   enzyme:  (EC SPONTANEOUS)
   note: This is a chemical, non-enzymatic reaction, that happens under aerobic conditions. However, there are some indications that there may be an enzyme that catalyzes the reaction. Heat treatment of crude extracts from Leuconostoc lactis cells reduced the rate of diacetyl formation from 2-acetolactate (ALA) |CITS: [11164316]| . A second study found that non-enzymatic decarboxylation does not fully explain the quantities of diacetyl produced by |FRAME: CPLX-5261|-defficient mutants of this strain |CITS: [Aymes99]|, and yet a third study found that there was a thermolabile component in the decarboxylation of ALA |CITS: [Rondags98]|.; natural substrates, generic
   ids: MetaCyc RXN-6081
Gene names in square brackets are Swiss-Prot proteins with that EC number.